MNXR198133: 2-hydroxymuconate-6-semialdehyde dehydrogenase

Reaction: NADH (MNXM10) + (2Z,4E)-2-hydroxyhexa-2,4-dienedioate (MNXM1371231) + 2 H(+) (MNXM1) = (2Z,4E)-2-hydroxy-6-oxohexa-2,4-dienoate (MNXM1370981) + NAD(+) (MNXM8) + H2O (WATER)
Mass and charge balanced.
Compounds:
- NADH (MNXM10; chebi:57945), C21H27N7O14P2, charge -2, SMILES NC(=O)C1=CN([C@@H]2O[C@H](COP(=O)([O-])OP(=O)([O-])OC[C@H]3O[C@@H](N4C=NC5=C4N=CN=C5N)[C@H](O)[C@@H]3O)[C@@H](O)[C@H]2O)C=CC1
- (2Z,4E)-2-hydroxyhexa-2,4-dienedioate (MNXM1371231; chebi:28080), C6H4O5, charge -2, SMILES O=C([O-])/C=C/C=C(\O)C(=O)[O-]
- H(+) (MNXM1; mnx:PROTON), H, charge 1, SMILES [H+]
- (2Z,4E)-2-hydroxy-6-oxohexa-2,4-dienoate (MNXM1370981; chebi:71198), C6H5O4, charge -1, SMILES O=C/C=C/C=C(\O)C(=O)[O-]
- NAD(+) (MNXM8; chebi:57540), C21H26N7O14P2, charge -1, SMILES NC(=O)C1=CC=C[N+]([C@@H]2O[C@H](COP(=O)([O-])OP(=O)([O-])OC[C@H]3O[C@@H](N4C=NC5=C4N=CN=C5N)[C@H](O)[C@@H]3O)[C@@H](O)[C@H]2O)=C1
- H2O (WATER; mnx:WATER), H2O, charge 0, SMILES [H]O[H]
EC numbers: 1.2.1.85 (2-hydroxymuconate-6-semialdehyde dehydrogenase)

The same reaction in each source database:
- MetaCyc RXN-8527: (2Z,4E)-2-hydroxy-6-oxohexa-2,4-dienoate + H2O + NAD+ => (2Z,4E)-2-hydroxyhexa-2,4-dienedioate + NADH + 2 H+
- Rhea 34219: (2Z,4E)-2-hydroxy-6-oxohexa-2,4-dienoate + NAD(+) + H2O = (2Z,4E)-2-hydroxyhexa-2,4-dienedioate + NADH + 2 H(+)
